Caption: Homologous recombination (HR) pathway. The HR is the principal, non-error-prone, repair mechanism for DNA double-strand breaks. SQ and SCLC had 10 of 11 overexpressed genes throughout the pathway, including the very important BRCA2, RAD51 paralogs, and BLM (Bloom syndrome mutated). Red indicates significantly overexpression, dark green significant downregulation, and light green no differential expression. COID, carcinoids; AD, adenocarcinoma; SCLC, small-cell lung cancer; SQ, Squamous cell lung cancer; MESO, mesothelioma.
Paper: Hidden Treasures in “Ancient” Microarrays: Gene-Expression Portrays Biology and Potential Resistance Pathways of Major Lung Cancer Subtypes and Normal Tissue. Konstantinos Kerkentzes, et al. Front Oncol. 2014;4:251. PMC4178426, F8
Pathway figure: Homologous recombination (HR) pathway
